MNXR200717: reaction in the MetaNetX namespace

Reaction: iron(III) vibriobactin (MNXM1566307) [side 1] + H(+) (MNXM1) [side 1] + ADP (MNXM40333) [side 1] + phosphate (MNXM9) [side 1] = iron(III) vibriobactin (MNXM1566307) [side 2] + ATP (MNXM3) [side 1] + H2O (WATER) [side 1]
Mass and charge balanced. Transport between compartments.
EC numbers: 7.2.2.k

The same reaction in each source database:
- MetaCyc TRANS-RXN-504: iron(III) vibriobactin [outside] + ATP [inside] + H2O [inside] => iron(III) vibriobactin [inside] + ADP [inside] + phosphate [inside] + H+ [inside]
